Organism: Homo sapiens

Steps (the source gives no order; links and order are inferred where one step's product is used by another):

1. Complex assembly
Equation: EPHA5 [integral to membrane] + Ephrin A5 (EFNA5) [caveola] -> Ephrin A5/EPHA5 [caveola]
Positive regulators: the process cell-cell signaling
Where:
  Ephrin A5/EPHA5 = complex of Ephrin A5 (EFNA5), EPHA5
Evidence (PubMed): 8755474
Next: step 2, MAPKKK cascade, neuron projection morphogenesis

2.
Equation: Fyn -> Fyn {active, O4'-phospho-L-tyrosine at 420} [caveola]
Enzyme or catalyst: Ephrin A5/EPHA5 [caveola]
Evidence (PubMed): 10601038, 11032807
Next: beta-integrin mediated adhesion

Genes (3): EFNA5, EPHA5, FYN

These steps make up the pathway: Ephrin A reverse signaling
NCI-Nature Pathway Interaction Database ephrinarevpathway

Outcomes:
- MAPKKK cascade: positive regulators: Ephrin A5/EPHA5
- neuron projection morphogenesis: positive regulators: Ephrin A5/EPHA5
- beta-integrin mediated adhesion: positive regulators: Fyn {active, O4'-phospho-L-tyrosine at 420}
- beta-integrin mediated adhesion: positive regulators: MAPKKK cascade